Polyprenyl Metabolism in Pseudomonas aeruginosa PAO1
Subsystem of Published model iMO1056, a genome-scale metabolic model of Pseudomonas aeruginosa PAO1. It holds 1 reaction and 1 gene.
The model file names no subsystems; reactions are grouped by the subsystem or pathway that their identifiers have in BiGG, VMH, KEGG or MetaCyc, so a group may be only a fragment of its pathway.

reaction | equation | compartment | EC | gene rule | PMID
UDPDPS: undecaprenyl-diphosphate synthase | all-trans-Decaprenyl diphosphate + Isopentenyl diphosphate -> Diphosphate + Undecaprenyl diphosphate | cytosol | - | uppS [PA3652] | -